MNXR203457: reaction in the MetaNetX namespace

Reaction: UDP (MNXM1102128) + mogroside III (MNXM1411946) + H(+) (MNXM1) = UDP-alpha-D-glucose (MNXM1364019) + mogroside II-A (MNXM1410711)
Mass and charge balanced.

The same reaction in each source database:
- Rhea 81899: mogroside II-A + UDP-alpha-D-glucose = mogroside IIIE + UDP + H(+)
